Left side:
- (5Z,8Z,11Z,14Z)-eicosatetraenoate [arachidonate]: CHEBI:32395; formula C20H31O2, charge -1; SMILES CCCCC/C=C\C/C=C\C/C=C\C/C=C\CCCC(=O)[O-]
- reduced [NADPH--hemoprotein reductase]: GENERIC:11964; reactive part FMNH2 (CHEBI:57618)
- O2 [dioxygen]: CHEBI:15379; formula O2, charge 0; SMILES O=O
Right side:
- 5,6-epoxy-(8Z,11Z,14Z)-eicosatrienoate [5,6-EET(1−)]: CHEBI:131992; formula C20H31O3, charge -1; SMILES CCCCC/C=C\C/C=C\C/C=C\CC1OC1CCCC(=O)[O-]
- oxidized [NADPH--hemoprotein reductase]: GENERIC:11965; reactive part FMN (CHEBI:58210)
- H2O [water]: CHEBI:15377; formula H2O, charge 0; SMILES O
- H(+) [hydron]: CHEBI:15378; formula H, charge 1; SMILES [H+]
Reaction SMILES (left to right): CCCCC/C=C\C/C=C\C/C=C\C/C=C\CCCC(=O)[O-].CC1=C(C)C=C2C(=C1)NC1=C(NC(=O)NC1=O)N2C[C@H](O)[C@H](O)[C@H](O)COP(=O)([O-])[O-].O=O>>CCCCC/C=C\C/C=C\C/C=C\CC1OC1CCCC(=O)[O-].CC1=C(C)C=C2C(=C1)/N=C1/C(=O)[N-]C(=O)N=C1N2C[C@H](O)[C@H](O)[C@H](O)COP(=O)([O-])[O-].[H]O[H].[H+]
Status: approved, chemically balanced.

Enzymes curated in Swiss-Prot (1 proteins, 1 organisms):
- Homo sapiens (Human): CYP2J2, Cytochrome P450 2J2 (P51589; physiological direction left-to-right; experimental; PMID:8631948)

Literature: PMID:8631948

These participants make up RHEA:49936: (5Z,8Z,11Z,14Z)-eicosatetraenoate + reduced [NADPH--hemoprotein reductase] + O2 = 5,6-epoxy-(8Z,11Z,14Z)-eicosatrienoate + oxidized [NADPH--hemoprotein reductase] + H2O + H(+)
Gene Ontology function: GO:0106301 arachidonate 5,6-epoxygenase activity
